RHEA:58800: 3',3'-cGAMP + H2O = 5'-pApG-3' + H(+)

Participants:
- 3',3'-cGAMP [c-GMP-AMP(2−)]: CHEBI:71501; formula C20H22N10O13P2, charge -2; SMILES Nc1nc2c(ncn2[C@@H]2O[C@@H]3COP(=O)([O-])O[C@H]4[C@@H](O)[C@H](n5cnc6c(N)ncnc65)O[C@@H]4COP(=O)([O-])O[C@H]3[C@H]2O)c(=O)[nH]1
- H2O [water]: CHEBI:15377; formula H2O, charge 0; SMILES O
- 5'-pApG-3' [5'-pApG-3'(3−)]: CHEBI:142752; formula C20H23N10O14P2, charge -3; SMILES Nc1nc2c(ncn2[C@@H]2O[C@H](COP(=O)([O-])O[C@H]3[C@@H](O)[C@H](n4cnc5c(N)ncnc54)O[C@@H]3COP(=O)([O-])[O-])[C@@H](O)[C@H]2O)c(=O)[nH]1
- H(+) [hydron]: CHEBI:15378; formula H, charge 1; SMILES [H+]
Reaction SMILES (left to right): NC1=NC2=C(/N=C\N2[C@@H]2O[C@@H]3COP(=O)([O-])O[C@H]4[C@@H](O)[C@H](N5/C=N\C6=C5N=CN=C6N)O[C@@H]4COP(=O)([O-])O[C@H]3[C@H]2O)C(=O)N1.[H]O[H]>>NC1=NC2=C(/N=C\N2[C@@H]2O[C@H](COP(=O)([O-])O[C@H]3[C@@H](O)[C@H](N4/C=N\C5=C4N=CN=C5N)O[C@@H]3COP(=O)([O-])[O-])[C@@H](O)[C@H]2O)C(=O)N1.[H+]
Status: approved, chemically balanced.

Enzymes curated in Swiss-Prot (3 proteins, 1 organisms):
- Vibrio cholerae serotype O1 (strain ATCC 39315 / El Tor Inaba N16961): VC_A0931, 3'3'-cGAMP-specific phosphodiesterase 3 (Q9KL18; physiological direction left-to-right; experimental; PMID:25837739, PMID:30365951); VC_A0681, 3'3'-cGAMP-specific phosphodiesterase 1 (Q9KLR1; physiological direction left-to-right; experimental; PMID:25837739, PMID:30365951); VC_A0210, 3'3'-cGAMP-specific phosphodiesterase 2 (Q9KMV8; physiological direction left-to-right; experimental; PMID:25837739, PMID:30365951)

Literature: PMID:30365951, PMID:25837739
